Automatic matches of the figure's words to Homo sapiens gene names (unchecked): HMGCR, COQ2, DHCR24, CYP51A1, EBP, SC5D, ACSL4, SLC7A11, GPX4, MTOR

Caption: Scheme depicting the role of isoprenoid-derived lipids in regulating ferroptotic death. The left portion shows the cholesterol biosynthetic pathway starting with 3-hydroxy-3-methylglutaryl-CoA (HMG-CoA). The right portion shows the synthesis of other isoprenoids from the mevalonate pathways. HMGCR, HMG-CoA reductase; CYP51A1, cytochrome P450 51A1; DHCR14, 14-dehydrocholesterol reductase; C4 DME, C4-demethylation; EBP, emopamil binding protein or 3β-hydroxysteroid-Δ [8],Δ [7]-isomerase; SC5D, sterol-C5-desaturase; DHCR7, 7-dehydrocholesterol reductase; FPP, farnesyl pyrophosphate; DHCR24, 24-dehydrocholesterol reductase; DHL, dihydrolanosterol; DH-Lathosterol, 24-dehydrolathosterol; GGPP, Geranylgeranyl Pyrophosphate; CoQ, coenzyme Q; MK-4, menaquinone-4. This figure was created in BioRender
Paper: Peroxidation rate constants and mechanisms of isoprenoid-derived lipids and their roles in ferroptosis. Noelle Reimers, et al. Redox Biochem Chem. 2025 Sep;13(NA). PMC13249365, F4
Pathway figure: Scheme depicting the role of isoprenoid-derived lipids in regulating ferroptotic death
